Candidate Homo sapiens genes, from OCR of the figure and alias matching: PLA2G12A, NCKAP1, BAG2, LPL, CXCL12, FRZB, CCR4, MAP2K3, TCF7, HPR, CA1, CA3

Caption: Cardiovascular disease genes increase in the spleen of CVB3 infected males at 12 h pi. Male and female BALB/c mice were inoculated intraperitoneally with 103 plaque forming units of coxsackievirus B3 (CVB3) or phosphate buffered saline on day 0 and a microarray conducted on individual spleens at 12 h pi (five/group). Ingenuity Pathway Analysis of microarray data that had not been corrected for multiple comparisons revealed that genes associated with cardiovascular disease were increased in CVB3 infected males compared to infected females (Network 5). Red and green represents genes significantly up- or down-regulated, respectively.
Paper: The innate immune response to coxsackievirus B3 predicts progression to cardiovascular disease and heart failure in male mice. Jennifer A Onyimba, et al. Biol Sex Differ. 2011;2:2-2. PMC3049118, F6
Pathway figure: Cardiovascular disease genes increase in the spleen of CVB3 infected males at 12 h pi
